Pathway figure: Action of bempedoic acid in hepatic cholesterol synthesis and lipoprotein metabolism
Paper: Bempedoic acid within the phase ternary diagram governing biliary cholesterol solubilization and gallstone risk. Agostino Di Ciaula, et al. J Lipid Res. 2026 Jun;67(6). PMC13273690, F1

Caption: Mechanism of action of bempedoic acid in hepatic cholesterol synthesis and lipoprotein metabolism. Bempedoic acid is a prodrug that is selectively activated in the liver by very-long-chain acyl-CoA synthetase-1 (ACSVL1). The active metabolite inhibits ATP-citrate lyase (ACLY), an upstream enzyme in the cholesterol biosynthesis pathway that converts citrate to acetyl-CoA. Inhibition of ACLY reduces the production of acetyl-CoA, thereby decreasing downstream synthesis of HMG-CoA, mevalonate, squalene, and ultimately cholesterol in hepatocytes. This mechanism occurs upstream of the target of statins, which inhibit HMG-CoA reductase. Reduced hepatic cholesterol synthesis promotes upregulation of low-density lipoprotein (LDL) receptors on hepatocyte membranes, increasing LDL-cholesterol (LDL-C) uptake from the circulation and lowering plasma LDL-C levels. In the circulation, LDL transports cholesterol from the liver to peripheral tissues, whereas high density lipoprotein HDL mediates reverse cholesterol transport from tissues back to the liver for metabolism and clearance. Abbreviations: ACLY, ATP-citrate lyase; ACSVL1, very-long-chain acyl-CoA synthetase-1; Acetyl-CoA, acetyl coenzyme A; HDL, high-density lipoprotein; HMG-CoA, 3-hydroxy-3-methylglutaryl coenzyme A; LDL, low-density lipoprotein; LDL-C, low-density lipoprotein cholesterol; TCA cycle, tricarboxylic acid cycle. Created in https://BioRender.com
